EC 4.1.1.7: benzoylformate decarboxylase (BRENDA) (part 5 of 5)
Reaction: phenylglyoxylate = benzaldehyde + CO2

Names used:
- benzoylformate decarboxylase; Pseudomonas putida [Hilterhaus 2008]
- BFD; Pseudomonas putida [Dünnwald 2000, Henning 2006, Kluger 2006a, Mikolajek 2007a, Bera 2007, Mikolajek 2007b, Lingen 2002, Hilterhaus 2008, Gocke 2008, Bruning 2009, Berheide 2010, Topal 2010, Peper 2011, Kara 2011, Palmen 2010, Tural 2013, Tural 2014, Berheide 2015, Tural 2015]
- BFD (catalyzes a carboligase reaction that yields 2-hydroxypropiophenone, by using benzoylformate and acetaldehyde as substrates, and is able to catalyze the carboligation of a broad range of aldehydes); Pseudomonas putida [Knoll 2006]
- BFD (catalyzes the asymmetric ligation of aliphatic aldehydes to afford enantiomerically enriched 2-hydroxy ketones); Pseudomonas putida [Dominguez de Maria 2007]
- BfdB; Pseudomonas putida [Henning 2006]
- BFDC; Pseudomonas putida, Pseudomonas stutzeri, Mycolicibacterium smegmatis [Henning 2006, Nemeria 2007, Saehuan 2007, Chakraborty 2009, Yep 2008, Brandt 2009, Yep 2009, Andrews 2013, Andrews 2014, Andrews 2015, Andrews 2016]
- BfdM; Pseudomonas putida [Henning 2006]
- MdlC; Pseudomonas putida [Henning 2006]

References:
[Dünnwald 2000] Dünnwald, T.; Demir, A.S.; Siegert, P.; Pohl, M.; Muller, M. Enantioselective synthesis of (S)-2-hydroxypropanone derivatives by benzoylformate decarboxylase catalyzed C-C bond formation (2000), Eur. J. Org. Chem., 2000, 2161-2170.
[Henning 2006] Henning, H.; Leggewie, C.; Pohl, M.; Mueller, M.; Eggert, T.; Jaeger, K.E. Identification of novel benzoylformate decarboxylases by growth selection (2006), Appl. Environ. Microbiol., 72, 7510-7517.
[Nemeria 2007] Nemeria, N.; Korotchkina, L.; McLeish, M.J.; Kenyon, G.L.; Patel, M.S.; Jordan, F. Elucidation of the chemistry of enzyme-bound thiamin diphosphate prior to substrate binding: defining internal equilibria among tautomeric and ionization states (2007), Biochemistry, 46, 10739-10744.
[Saehuan 2007] Saehuan, C.; Rojanarata, T.; Wiyakrutta, S.; McLeish, M.J.; Meevootisom, V. Isolation and characterization of a benzoylformate decarboxylase and a NAD+/NADP+-dependent benzaldehyde dehydrogenase involved in D-phenylglycine metabolism in Pseudomonas stutzeri ST-201 (2007), Biochim. Biophys. Acta, 1770, 1585-1592.
[Kluger 2006a] Kluger, R.; Yu, D. Protein-enhanced decarboxylation of the covalent intermediate in benzoylformate decarboxylase--Desolvation or acid catalysis? (2006), Bioorg. Chem., 34, 337-344.
[Knoll 2006] Knoll, M.; Mueller, M.; Pleiss, J.; Pohl, M. Factors mediating activity, selectivity, and substrate specificity for the thiamin diphosphate-dependent enzymes benzaldehyde lyase and benzoylformate decarboxylase (2006), Chembiochem, 7, 1928-1934.
[Mikolajek 2007a] Mikolajek, R.; Spiess, A.C.; Pohl, M.; Lamare, S.; Buechs, J. An activity, stability and selectivity comparison of propioin synthesis by thiamine diphosphate-dependent enzymes in a solid/gas bioreactor (2007), Chembiochem, 8, 1063-1070.
[Dominguez de Maria 2007] Dominguez de Maria, P.; Pohl, M.; Gocke, D.; Groeger, H.; Trauthwein, H.; Stillger, T.; Walter, L.; Mueller, M. Asymmetric synthesis of aliphatic 2-hydroxy ketones by enzymatic carboligation of aldehydes (2007), Eur. J. Org. Chem., 2007, 2940-2944.
[Bera 2007] Bera, A.K.; Polovnikova, L.S.; Roestamadji, J.; Widlanski, T.S.; Kenyon, G.L.; McLeish, M.J.; Hasson, M.S. Mechanism-based inactivation of benzoylformate decarboxylase, a thiamin diphosphate-dependent enzyme (2007), J. Am. Chem. Soc., 129, 4120-4121.
[Mikolajek 2007b] Mikolajek, R.; Spiess, A.C.; Buechs, J. Feasibility of gas/solid carboligation: conversion of benzaldehyde to benzoin using thiamine diphosphate-dependent enzymes (2007), J. Biotechnol., 129, 723-725.
[Lingen 2002] Lingen, B.; Grotzinger, J.; Kolter, D.; Kula, M.R.; Pohl, M. Improving the carboligase activity of benzoylformate decarboxylase from Pseudomonas putida by a combination of directed evolution and site-directed mutagenesis (2002), Protein Eng., 15, 585-593.
[Chakraborty 2009] Chakraborty, S.; Nemeria, N.S.; Balakrishnan, A.; Brandt, G.S.; Kneen, M.M.; Yep, A.; McLeish, M.J.; Kenyon, G.L.; Petsko, G.A.; Ringe, D.; Jordan, F. Detection and time course of formation of major thiamin diphosphate-bound covalent intermediates derived from a chromophoric substrate analogue on benzoylformate decarboxylase (2009), Biochemistry, 48, 981-994.
[Hilterhaus 2008] Hilterhaus, L.; Minow, B.; Mueller, J.; Berheide, M.; Quitmann, H.; Katzer, M.; Thum, O.; Antranikian, G.; Zeng, A.P.; Liese, A. Practical application of different enzymes immobilized on sepabeads (2008), Bioprocess Biosyst. Eng., 31, 163-171.
[Gocke 2008] Gocke, D.; Walter, L.; Gauchenova, E.; Kolter, G.; Knoll, M.; Berthold, C.L.; Schneider, G.; Pleiss, J.; Mueller, M.; Pohl, M. Rational protein design of ThDP-dependent enzymes-engineering stereoselectivity (2008), ChemBioChem, 9, 406-412.
[Yep 2008] Yep, A.; Kenyon, G.L.; McLeish, M.J. Saturation mutagenesis of putative catalytic residues of benzoylformate decarboxylase provides a challenge to the accepted mechanism (2008), Proc. Natl. Acad. Sci. USA, 105, 5733-5738.
[Brandt 2009] Brandt, G.S.; Kneen, M.M.; Chakraborty, S.; Baykal, A.T.; Nemeria, N.; Yep, A.; Ruby, D.I.; Petsko, G.A.; Kenyon, G.L.; McLeish, M.J.; Jordan, F.; Ringe, D. Snapshot of a reaction intermediate: analysis of benzoylformate decarboxylase in complex with a benzoylphosphonate inhibitor (2009), Biochemistry, 48, 3247-3257.
[Bruning 2009] Bruning, M.; Berheide, M.; Meyer, D.; Golbik, R.; Bartunik, H.; Liese, A.; Tittmann, K. Structural and kinetic studies on native intermediates and an intermediate analogue in benzoylformate decarboxylase reveal a least motion mechanism with an unprecedented short-lived predecarboxylation intermediate (2009), Biochemistry, 48, 3258-3268.
[Yep 2009] Yep, A.; McLeish, M.J. Engineering the substrate binding site of benzoylformate decarboxylase (2009), Biochemistry, 48, 8387-8395.
[Berheide 2010] Berheide, M.; Peper, S.; Kara, S.; Long, W.S.; Schenkel, S.; Pohl, M.; Niemeyer, B.; Liese, A. Influence of the hydrostatic pressure and pH on the asymmetric 2-hydroxyketone formation catalyzed by Pseudomonas putida benzoylformate decarboxylase and variants thereof (2010), Biotechnol. Bioeng., 106, 18-26.
[Topal 2010] Topal, K.; Atilgan, C.; Demir, A.; Aviyente, V. Understanding the mode of action of ThDP in benzoylformate decarboxylase (2010), Biopolymers, 93, 32-46.
[Peper 2011] Peper, S.; Kara, S.; Long, W.S.; Liese, A.; Niemeyer, B. Immobilization and characterization of benzoylformate decarboxylase from Pseudomonas putida on spherical silica carrier (2011), Bioprocess Biosyst. Eng., 34, 671-680.
[Kara 2011] Kara, S.; Long, W.S.; Berheide, M.; Peper, S.; Niemeyer, B.; Liese, A. Influence of reaction conditions on the enantioselectivity of biocatalyzed C-C bond formations under high pressure conditions (2011), J. Biotechnol., 152, 87-92.
[Palmen 2010] Palmen, T.G.; Nieveler, J.; Froelich, B.; Treffenfeldt, W.; Pohl, M.; Buechs, J. Physiological relation between respiration activity and heterologous expression of selected benzoylformate decarboxylase variants in Escherichia coli (2010), Microb. Cell Fact., 9, 76.
[Tural 2013] Tural, B.; Tural, S.; Demir, A.S. Carboligation reactions mediated by benzoylformate decarboxylase immobilized on a magnetic solid support (2013), Chirality, 25, 415-421.
[Andrews 2013] Andrews, F.H.; McLeish, M.J. Using site-saturation mutagenesis to explore mechanism and substrate specificity in thiamin diphosphate-dependent enzymes (2013), FEBS J., 280, 6395-6411.
[Tural 2014] Tural, B.; Tarhan, T.; Tural, S. Covalent immobilization of benzoylformate decarboxylase from Pseudomonas putida on magnetic epoxy support and its carboligation reactivity (2014), J. Mol. Catal. B, 102, 188-194.
[Andrews 2014] Andrews, F.H.; Rogers, M.P.; Paul, L.N.; McLeish, M.J. Perturbation of the monomer-monomer interfaces of the benzoylformate decarboxylase tetramer (2014), Biochemistry, 53, 4358-4367 .
[Andrews 2015] Andrews, F.H.; Horton, J.D.; Shin, D.; Yoon, H.J.; Logsdon, M.G.; Malik, A.M.; Rogers, M.P.; Kneen, M.M.; Suh, S.W.; McLeish, M.J. The kinetic characterization and X-ray structure of a putative benzoylformate decarboxylase from M. smegmatis highlights the difficulties in the functional annotation of ThDP-dependent enzymes (2015), Biochim. Biophys. Acta, 1854, 1001-1009 .
[Berheide 2015] Berheide, M.; Kara, S.; Liese, A. Reversibility of asymmetric catalyzed C-C bond formation by benzoylformate decarboxylase (2015), Catal. Sci. Technol., 5, 2418-2426 .
[Andrews 2016] Andrews, F.; Wechsler, C.; Rogers, M.; Meyer, D.; Tittmann, K.; McLeish, M. Mechanistic and structural insight to an evolved benzoylformate decarboxylase with enhanced pyruvate decarboxylase activity (2016), Catalysts, 6, 190 .
[Tural 2015] Tural, S.; Tural, B.; Demir, A.S. Heterofunctional magnetic metal-chelate-epoxy supports for the purification and covalent immobilization of benzoylformate decarboxylase from Pseudomonas putida and its carboligation reactivity (2015), Chirality, 27, 635-642 .